AKAP4 (Homo sapiens): relations recorded in Comparative Toxicogenomics Database
This database curates links between chemicals and genes. Its gene-to-gene pairs are inferred by rule, often only because both genes are linked to the same chemical, so the cited papers may not show a direct effect.

AKAP4 is affected by CGP 52608 [PMID 28238834]; N(alpha)-methyl-L-tryptophan [PMID 31054353]; T-2 toxin [PMID 34581912]; aflatoxin B1 [PMID 27153756]; benzo[a]pyrene [PMID 27901495]; cadmium atom [PMID 35301059]; formaldehyde [PMID 27905399]; valproic acid [PMID 29154799].
AKAP4 is in a complex with RORA.